Ligand: LGALS1
Organism: Homo sapiens
Protein name: Galectin-1

Receptors in cell-cell communication lists:
1. CD69 (Early activation antigen CD69): listed by ConnectomeDB2025, ICELLNET (via LIANA), ICELLNET v2, LIANA consensus, LRdb, NicheNet v2, OmniPath ligrecextra, connectomeDB2020; secreted ligand; PMID 21427408, 24752896
2. PTPRC (Receptor-type tyrosine-protein phosphatase C): listed by CellTalkDB, Cellinker (via LIANA), ConnectomeDB2025, ICELLNET v2, LIANA consensus, LRdb, NicheNet v2, connectomeDB2020; secreted ligand; PMID 10369126
3. ITGB1 (Integrin beta-1): listed by CellTalkDB, Cellinker (via LIANA), ConnectomeDB2025, LIANA consensus, LRdb, NicheNet v2, connectomeDB2020; secreted ligand; PMID 14550305
4. CD7 (T-cell antigen CD7): listed by ConnectomeDB2025; PMID 10946254
5. LGALS1 (Galectin-1): listed by ICELLNET v2; PMID 20696842, 21427408